MNXR155913: Demand for Gd3, Golgi

Reaction: GD3 (homo sapiens) [side 1] = GD3 (homo sapiens) [side 2]
Mass and charge balanced. Transport between compartments.
Compounds:
- GD3 (homo sapiens) (MNXM6274; biggM:gd3_hs), C53H88N3O29*, charge -2, SMILES [*]C(=O)N[C@@H](CO[C@@H]1O[C@H](CO)[C@@H](O[C@@H]2O[C@H](CO)[C@H](O)[C@H](O[C@]3(C(=O)[O-])C[C@H](O)[C@@H](NC(C)=O)C([C@H](O)[C@@H](CO)O[C@]4(C(=O)[O-])C[C@H](O)[C@@H](NC(C)=O)C([C@H](O)[C@H](O)CO)O4)O3)[C@H]2O)[C@H](O)[C@H]1O)[C@H](O)/C=C/CCCCCCCCCCCCC

The same reaction in each source database:
- BiGG DM_gd3_hs_g (Demand for Gd3, Golgi): GD3 (homo sapiens) [model boundary] = GD3 (homo sapiens) [Golgi]
- BiGG DM_gd3_hs_l (Demand for Gd3, Lysosomal): GD3 (homo sapiens) [model boundary] = GD3 (homo sapiens) [lysosome]
- BiGG DM_gd3_hs_m (Demand for Gd3, Mitochondria): GD3 (homo sapiens) [model boundary] = GD3 (homo sapiens) [mitochondrion]
- BiGG EX_gd3_hs_e (Exchange/Demand Reaction): GD3 (homo sapiens) [model boundary] = GD3 (homo sapiens) [extracellular]
- BiGG GD3tg (Ganglioside Gd3 Endocytosis): GD3 (homo sapiens) [Golgi] = GD3 (homo sapiens) [extracellular]
- BiGG GD3tl (Ganglioside Gd3 Endocytosis): GD3 (homo sapiens) [lysosome] = GD3 (homo sapiens) [extracellular]
- BiGG GD3tlc (Transport of Gd3, Lysosomal): GD3 (homo sapiens) [cytosol] = GD3 (homo sapiens) [lysosome]
- BiGG GD3tm (Transport of Gd3, Mitochondrial): GD3 (homo sapiens) [mitochondrion] = GD3 (homo sapiens) [cytosol]
